beta-D-GlcA-(1->4)-alpha-D-GalA-(1->4)-beta-D-GlcA-(1->4)-beta-D-Glc-DolP (cpd32424) in ModelSEED biochemistry

formula C79H125O27P, charge -4, mass 1537.814; SMILES C/C(=C/CC/C(C)=C\CC/C(C)=C\CC/C(C)=C\CCC(C)CCOP(=O)([O-])O[C@H]1O[C@H](CO)[C@@H](O[C@@H]2O[C@H](C(=O)[O-])[C@@H](O[C@H]3O[C@H](C(=O)[O-])[C@H](O[C@@H]4O[C@H](C(=O)[O-])[C@@H](O)[C@H](O)[C@H]4O)[C@H](O)[C@H]3O)[C@H](O)[C@H]2O)[C@H](O)[C@H]1O)CC/C=C(/C)CC/C=C(/C)CC/C=C(/C)CC/C=C(\C)CC/C=C(\C)CCCC(C)C; InChIKey UTFIBNQQDSYABV-VUQWDSJBSA-J

Synonyms: beta-D-GlcA-(1->4)-alpha-D-GalA-(1->4)-beta-D-GlcA-(1->4)-alpha-D-Glc-DolP; beta-D-glucuronosyl-(1->4)-alpha-D-galacturonosyl-(1->4)-beta-D-glucuronosyl-(1->4)-alpha-D-glucosyl-(C55 omega-saturated dolichyl phosphate); beta-D-glucuronosyl-(1->4)-alpha-D-galacturonosyl-(1->4)-beta-D-glucuronosyl-(1->4)-beta-D-glucosyl-(C55 omega-saturated dolichyl phosphate)

MetaCyc CPD-17890

Formed in:
- UDPglucuronate + alpha-D-GalA-(1->4)-beta-D-GlcA-(1->4)-beta-D-Glc-DolP <=> UDP + H+ + beta-D-GlcA-(1->4)-alpha-D-GalA-(1->4)-beta-D-GlcA-(1->4)-beta-D-Glc-DolP (rxn46620)
Consumed in:
- S-Adenosyl-L-methionine + beta-D-GlcA-(1->4)-alpha-D-GalA-(1->4)-beta-D-GlcA-(1->4)-beta-D-Glc-DolP <=> S-Adenosyl-homocysteine + H+ + methyl-O-4-beta-D-GlcA-(1->4)-alpha-D-GalA-(1->4)-beta-D-GlcA-(1->4)-beta-D-Glc-DolP (rxn46368)